MNXR196709: 1,3-dimethylurate synthase

Reaction: 1,3-dimethyluric acid = theophylline
Not balanced or not checked.

The same reaction in each source database:
- MetaCyc RXN-13113 (1,3-dimethylurate synthase): theophylline => 1,3-dimethylurate
